Pathway figure: Btk activates antiapoptotic pathways
Paper: Novel Bruton’s tyrosine kinase inhibitors currently in development. Osmond J D’Cruz, et al. Onco Targets Ther. 2013;6:161-176. PMC3594038, Figure 1
Possible Homo sapiens genes, matched automatically to the figure's text: BTK, MDM2, BAD

Caption: Btk activates antiapoptotic pathways. Btk is an upstream regulator of multiple antiapoptotic pathways, including the PI3K-AKT pathway, STAT5 pathway, and NFκB pathway. BTK also blocks the Fas-mediated apoptosis. See text for further discussion and references.Abbreviations: Btk, Bruton’s tyrosine kinase; PI3K, phosphatidylinositol 3-kinase; BAD, B-cell lymphoma 2-associated death promoter; IKK, IκB kinase; DISC, death-inducing signaling complex; STAT, signal transducer and activator of transcription; NFκB, nuclear factor kappa B.
